MNXR159065: Beta-ketoacyl CoA thiolase (24:0)

Reaction: 3-oxo-tetracosanoyl-CoA + CoA = Docosanoyl-CoA + acetyl-CoA
Not balanced or not checked.
Compounds:
- 3-oxo-tetracosanoyl-CoA (MNXM1091918; biggM:3ottccoa)
- CoA (MNXM727276; chebi:57287), C21H32N7O16P3S, charge -4, SMILES CC(C)(COP(=O)([O-])OP(=O)([O-])OC[C@H]1O[C@@H](N2C=NC3=C2N=CN=C3N)[C@H](O)[C@@H]1OP(=O)([O-])[O-])[C@@H](O)C(=O)NCCC(=O)NCCS
- Docosanoyl-CoA (MNXM1092601; biggM:behencoa)
- acetyl-CoA (MNXM1104266; chebi:57288), C23H34N7O17P3S, charge -4, SMILES CC(=O)SCCNC(=O)CCNC(=O)[C@H](O)C(C)(C)COP(=O)([O-])OP(=O)([O-])OC[C@H]1O[C@@H](N2C=NC3=C2N=CN=C3N)[C@H](O)[C@@H]1OP(=O)([O-])[O-]

The same reaction in each source database:
- BiGG KAT240_x (Beta-ketoacyl CoA thiolase (24:0)): Acetyl-CoA + Docosanoyl-CoA = Coenzyme A + 3-oxo-tetracosanoyl-CoA
